Ortholog: latent transforming growth factor beta binding protein 1
KEGG ortholog K19559
Symbol: LTBP1

Pathways
- TGF-beta signaling pathway (map04350)

Diseases
- Cutis laxa (H00557)

Functional classification
- KEGG Orthology (KO) > Brite Hierarchies > Protein families: signaling and cellular processes > Domain-containing proteins not elsewhere classified
- Domain-containing proteins not elsewhere classified > EGF-like domain-containing proteins > hEGF / cEGF domain-containing proteins

Genes in model organisms
- Homo sapiens (human): LTBP1
- Mus musculus (house mouse): Ltbp1
- Rattus norvegicus (rat): Ltbp1
- Danio rerio (zebrafish): ltbp1

Cross-references
- GO: 0050431

References
- Tritschler I et al. Modulation of TGF-beta activity by latent TGF-beta-binding protein 1 in human malignant glioma cells. Int J Cancer 125:530-40 (2009) doi:10.1002/ijc.24443
- Hinz B. The extracellular matrix and transforming growth factor-beta1: Tale of a strained relationship. Matrix Biol 47:54-65 (2015) doi:10.1016/j.matbio.2015.05.006
- Vittal R et al. Type V collagen induced tolerance suppresses collagen deposition, TGF-beta and associated transcripts in pulmonary fibrosis. PLoS One 8:e76451 (2013) doi:10.1371/journal.pone.0076451
